Antioxidants in Translational Medicine
Antioxidants in Translational Medicine. Harald H.H.W. Schmidt, et al. Antioxid Redox Signal. 2015 Nov 10;23(14):1130-1143. PMC4657516, F5

Scheme on the antioxidant potential of the NRF2 signaling pathway and its pharmacologic targeting. (A) NRF2 is a basic region leucine zipper (bZip) transcription factor that makes dimers with proteins of the small MAF family. These heterodimers recognize an antioxidant response element (ARE) in about 250 genes (). The consensus sequence is taken from JASPAR () (B) Regulation of NRF2/KEAP1 by electrophilic compounds. Under basal homeostatic conditions, NRF2 binds a KEAP1 homodimer through two tethering sites of low affinity (DLG) and high affinity (ETGE) located at the Neh2 domain. KEAP1 is a redox-sensitive E3 ligase adapter that leads to Cul3/Rbx-mediated ubiquitination of NRF2 and subsequent degradation by the proteasome. Adduct formation with electrophiles induces a conformational change in KEAP1 that prevents further degradation of NRF2 (). (C) Regulation of NRF2/PTEN by electrophilic compounds. The lipid phosphatase activity of PTEN eliminates 3-phosphoinositides required to activate AKT, thus yielding glycogen synthase kinase-3 (GSK-3) active. GSK-3 phosphorylates NRF2 in several residues (DSGIS) of the Neh6 domain and creates a phosphodegron that is recognized by the E3 ligase adapter, β-TrCP. This process leads to a Cul1/Rbx-mediated ubiquitination and further proteasome degradation of NRF2. However, some electrophiles react with the critical C124 residue of PTEN located at the catalytic center to inhibit this enzyme. Then, 3-phosphoinositide levels remain high, leading to enhanced activation of AKT and inhibition of GSK-3. Under these conditions, NRF2 escapes GSK-3-mediated phosphorylation and recognition by the β-TrCP/Cul1/Rbx ubiquitin ligase (, ). AKT, protein kinase B; KEAP1, kelch-like ECH-associated protein 1; PTEN, phosphatase and tensin homolog. To see this illustration in color, the reader is referred to the web version of this article at www.liebertpub.com/ars

Text mining of the figure suggests these Homo sapiens genes: MAF, KEAP1, PTEN, CUL3, CUL1
